A biochemical reaction

Equation:
4,4-Dimethyl-5alpha-cholest-7-en-3beta-ol + 6 Ferrocytochrome b5 + 3 Oxygen + 6 H+ <=> 3beta-Hydroxy-4beta-methyl-5alpha-cholest-7-ene-4alpha-carboxylate + 6 Ferricytochrome b5 + 4 H2O

Compounds:
* H2O (C00001, H2O)
* Oxygen (C00007, O2)
* H+ (C00080, H)
* Ferricytochrome b5 (C00996)
* Ferrocytochrome b5 (C00999)
* 4,4-Dimethyl-5alpha-cholest-7-en-3beta-ol (C04530, C29H50O)
* 3beta-Hydroxy-4beta-methyl-5alpha-cholest-7-ene-4alpha-carboxylate (C04840, C29H48O3)

Substrate-product pairs:
* 4,4-Dimethyl-5alpha-cholest-7-en-3beta-ol / 3beta-Hydroxy-4beta-methyl-5alpha-cholest-7-ene-4alpha-carboxylate (RC01952)

Name of this reaction: 4,4-dimethyl-5alpha-cholest-7-en-3beta-ol,ferrocytochrome-b5:oxygen oxidoreductase (hydroxylating)
KEGG reaction R10057

Enzymes:
* 1.14.13.73 Transferred to (EC 1.14.18.9)

Orthologs:
* methylsterol monooxygenase (MESO1, ERG25, K07750): human FAXDC2, MSMO1; budding yeast ERG25

Comment:
* three-step reaction (see R04501+R05733+R05734)

Cross-references:
* RHEA: 55223
